EC 5.3.3.19: 3-[(4R)-4-hydroxycyclohexa-1,5-dien-1-yl]-2-oxopropanoate isomerase (BRENDA)
Reaction: 3-[(4R)-4-hydroxycyclohexa-1,5-dien-1-yl]-2-oxopropanoate = 3-[(1E,4R)-4-hydroxycyclohex-2-en-1-ylidene]-2-oxopropanoate
Class: Isomerases > Intramolecular oxidoreductases > Transposing C=C bonds
Synonyms: BacB
BRENDA pathways: bacilysin biosynthesis
MetaCyc pathways: bacilysin biosynthesis

Rajavel, M.; Gopal, B. Analysis of multiple crystal forms of Bacillus subtilis BacB suggests a role for a metal ion as a nucleant for crystallization (2010), Acta Crystallogr. Sect. D, 66, 635-639.
Organisms: Bacillus subtilis, Bacillus subtilis 168
Protein: bacB (P39639) [Bacillus subtilis, Bacillus subtilis 168]
Metals and ions: BacB is a bicupin protein [Bacillus subtilis]
Function: physiological function (the enzyme from the bacterium Bacillus subtilis is involved in the biosynthesis of the nonproteinogenic amino acid tetrahydrotyrosine a component of the dipeptide antibiotic bacilysin) [Bacillus subtilis]
Crystal structure: BacB can be crystallized in three different crystal forms by slight modification of the crystallization conditions. The concentration of 2,4-methylpentanediol substantially influences crystallization [Bacillus subtilis]
Names used: BacB [Bacillus subtilis]

Wu, L.; Wu, H.; Chen, L.; Xie, S.; Zang, H.; Borriss, R.; Gao, X. Bacilysin from Bacillus amyloliquefaciens FZB42 has specific bactericidal activity against harmful algal bloom species (2014), Appl. Environ. Microbiol., 80, 7512-7520.
Organisms: Bacillus amyloliquefaciens
Protein: bacA (Q8KWT1)
Function: malfunction (disruption of bacB, the gene in the cluster responsible for synthesizing bacilysin abolishes the bactericidal activity of Bacillus amyloliquefaciens FZB42 against Microcystis aeruginosa); metabolism (the enzyme is involved in the bacilysin biosynthetic pathway)

Mahlstedt, S.A.; Walsh, C.T. Investigation of anticapsin biosynthesis reveals a four-enzyme pathway to tetrahydrotyrosine in Bacillus subtilis (2010), Biochemistry, 49, 912-923.
Organisms: Bacillus subtilis, Bacillus subtilis 168
Protein: bacB (P39639) [Bacillus subtilis, Bacillus subtilis 168]
Reaction and mechanism: 3-[(4R)-4-hydroxycyclohexa-1,5-dien-1-yl]-2-oxopropanoate = 3-[(1E,4R)-4-hydroxycyclohex-2-en-1-ylidene]-2-oxopropanoate ((2)) [Bacillus subtilis]
Natural substrates and products: 3-[(4R)-4-hydroxycyclohexa-1,5-dien-1-yl]-2-oxopropanoate -> (3Z)-3-[(4R)-4-hydroxycyclohex-2-en-1-ylidene]-2-oxopropanoate (the enzyme from the bacterium Bacillus subtilis is involved in the biosynthesis of the nonproteinogenic amino acid tetrahydrotyrosine a component of the dipeptide antibiotic bacilysin) [Bacillus subtilis, Bacillus subtilis 168]
Substrates and products: 3-[(4R)-4-hydroxycyclohexa-1,5-dien-1-yl]-2-oxopropanoate -> (3Z)-3-[(4R)-4-hydroxycyclohex-2-en-1-ylidene]-2-oxopropanoate (3-[(4S)-4-hydroxycyclohexa-1,5-dien-1-yl]-2-oxopropanoate also undergoes a nonenzymatic isomerization) [Bacillus subtilis, Bacillus subtilis 168]
Function: physiological function (the enzyme from the bacterium Bacillus subtilis is involved in the biosynthesis of the nonproteinogenic amino acid tetrahydrotyrosine a component of the dipeptide antibiotic bacilysin) [Bacillus subtilis]
pH optimum: 8 (assay at) [Bacillus subtilis]
Temperature optimum: 22 °C (assay at) [Bacillus subtilis]
Stability: unstable without glycerol in storage buffer [Bacillus subtilis]
Cloning: expression in Escherichia coli [Bacillus subtilis]
Names used: BacB [Bacillus subtilis]

Parker, J.B., Walsh, C.T. Olefin isomerization regiochemistries during tandem action of BacA and BacB on prephenate in bacilysin biosynthesis (2012), Biochemistry, 51, 3241-3251.
Organisms: Bacillus subtilis, Bacillus subtilis 168
Protein: bacB (P39639) [Bacillus subtilis, Bacillus subtilis 168]
Substrates and products: 3-[(4R)-4-hydroxycyclohexa-1,5-dien-1-yl]-2-oxopropanoate -> (3Z)-3-[(4R)-4-hydroxycyclohex-2-en-1-ylidene]-2-oxopropanoate (nonenzymatic isomerization gives (3E)-3-[(4S)-4-hydroxycyclohex-2-en-1-ylidene]-2-oxopropanoate and (3Z)-3-[(4S)-4-hydroxycyclohex-2-en-1-ylidene]-2-oxopropanoate in the ratio 50:1. Isomerization by BacB gives a 3:1 mixture of the E- and Z-isomers) [Bacillus subtilis, Bacillus subtilis 168]; 3-[(4R)-4-hydroxycyclohexa-1,5-dien-1-yl]-2-oxopropanoate -> (3E)-3-[(4R)-4-hydroxycyclohex-2-en-1-ylidene]-2-oxopropanoate (nonenzymatic isomerization gives (3E)-3-[(4S)-4-hydroxycyclohex-2-en-1-ylidene]-2-oxopropanoate and (3Z)-3-[(4S)-4-hydroxycyclohex-2-en-1-ylidene]-2-oxopropanoate in the ration 50:1. Isomerization by BacB gives a 3:1 mixture of the E- and Z-isomers) [Bacillus subtilis, Bacillus subtilis 168]
Names used: BacB [Bacillus subtilis]

Parker, J.B.; Walsh, C.T. Stereochemical outcome at four stereogenic centers during conversion of prephenate to tetrahydrotyrosine by BacABGF in the bacilysin pathway (2012), Biochemistry, 51, 5622-5632.
Organisms: Bacillus subtilis, Bacillus subtilis 168
Protein: bacB (P39639) [Bacillus subtilis, Bacillus subtilis 168]
Substrates and products: 3-[(4R)-4-hydroxycyclohexa-1,5-dien-1-yl]-2-oxopropanoate -> (3Z)-3-[(4R)-4-hydroxycyclohex-2-en-1-ylidene]-2-oxopropanoate (the enzyme generates a mixture of 3E- and 3Z-isomers. It equilibrates the more stable 3E and less stable 3Z geometric isomers to give up to 25% of the 3Z isomer, which on subsequent reduction by BacG gives the desired 4S stereochemistry of the cyclohexanol scaffold) [Bacillus subtilis, Bacillus subtilis 168]; 3-[(4R)-4-hydroxycyclohexa-1,5-dien-1-yl]-2-oxopropanoate -> (3E)-3-[(4R)-4-hydroxycyclohex-2-en-1-ylidene]-2-oxopropanoate (the enzyme generates a mixture of 3E- and 3Z-isomers. It equilibrates the more stable 3E and less stable 3Z geometric isomers to give up to 25% of the 3Z isomer, which on subsequent reduction by BacG gives the desired 4S stereochemistry of the cyclohexanol scaffold) [Bacillus subtilis, Bacillus subtilis 168]
Inhibitors (-): formation of the the 3Z isomer is severely inhibited by high concentrations of salt (above 250 mM) [Bacillus subtilis]

Rajavel, M.; Mitra, A.; Gopal, B. Role of Bacillus subtilis BacB in the synthesis of bacilysin (2009), J. Biol. Chem., 284, 31882-31892.
Organisms: Bacillus subtilis, Bacillus subtilis 168
Protein: bacB (P39639) [Bacillus subtilis, Bacillus subtilis 168]
Substrates and products: 3-[(4R)-4-hydroxycyclohexa-1,5-dien-1-yl]-2-oxopropanoate -> (3Z)-3-[(4R)-4-hydroxycyclohex-2-en-1-ylidene]-2-oxopropanoate [Bacillus subtilis, Bacillus subtilis 168]; 3-[(4S)-4-hydroxycyclohexa-1,5-dien-1-yl]-2-oxopropanoate -> (3E)-3-[(4S)-4-hydroxycyclohex-2-en-1-ylidene]-2-oxopropanoate [Bacillus subtilis, Bacillus subtilis 168]
Metals and ions: the protein is a bi-cupin, with two putative active sites each containing a bound metal ion [Bacillus subtilis]
KM: 0.423 mM for 3-[(4S)-4-hydroxycyclohexa-1,5-dien-1-yl]-2-oxopropanoate (pH 8.1, 37°C) [Bacillus subtilis]
kcat: 24.52 s-1 for 3-[(4S)-4-hydroxycyclohexa-1,5-dien-1-yl]-2-oxopropanoate (pH 8.1, 37°C) [Bacillus subtilis]
Function: physiological function (the enzyme is involved in the biosynthesis of the dipeptide antibiotic bacilysin) [Bacillus subtilis]
Variants: K107A (significant decrease in catalytic activity when compared with the native enzyme) [Bacillus subtilis]
pH optimum: 8.1 (assay at) [Bacillus subtilis]
Temperature optimum: 22 °C (assay at) [Bacillus subtilis]; 37 °C (assay at) [Bacillus subtilis]
Cloning: expression in Escherichia coli [Bacillus subtilis]
Names used: BacB [Bacillus subtilis]